MDN1 (Homo sapiens): relations recorded in Comparative Toxicogenomics Database
This database curates links between chemicals and genes. Its gene-to-gene pairs are inferred by rule, often only because both genes are linked to the same chemical, so the cited papers may not show a direct effect.

MDN1 has its expression controlled by FGF2 [PMID 37664457]; INS [PMID 28628672]; TP53 [PMID 19946333].
MDN1 is affected by (-)-demecolcine [PMID 23649840]; 17beta-estradiol [PMID 23019147, 31614463]; 3-isobutyl-1-methyl-7H-xanthine [PMID 28628672]; 4,4'-sulfonyldiphenol [PMID 28628672]; Aflatoxin B2 alpha [PMID 30157460]; FR900359 [PMID 37730182]; Lactic Acid [PMID 30851411]; N(alpha)-methyl-L-tryptophan [PMID 31054353]; Vincristine [PMID 23649840]; acrolein [PMID 32699268]; aflatoxin B1 [PMID 30157460]; all-trans-retinoic acid [PMID 15498508, 33167477]; alpha phellandrene [PMID 25075043]; alpha-pinene [PMID 32699268]; atrazine [PMID 22378314, 31315571]; benzo[a]pyrene [PMID 30157460]; benzo[a]pyrene diol epoxide I [PMID 19150397]; benzo[e]pyrene [PMID 30157460]; bisphenol F [PMID 28628672]; butanal [PMID 26079696]; cadmium atom [PMID 35301059]; caffeine [PMID 35688186]; cisplatin [PMID 27594783]; cobalt dichloride [PMID 19320972]; coumarin [PMID 35688186].
MDN1 is affected by dexamethasone [PMID 28628672]; dicrotophos [PMID 28302478]; diuron [PMID 35967413]; doxorubicin [PMID 29803840]; ethyl methanesulfonate [PMID 23649840]; formaldehyde [PMID 20655997, 23649840]; hexadecanoic acid [PMID 28073184]; indometacin [PMID 28628672]; irinotecan [PMID 18927307]; methapyrilene [PMID 30157460]; methyl methanesulfonate [PMID 23649840]; methylmercury chloride [PMID 26272509]; ozone [PMID 32699268]; paracetamol [PMID 21420995, 33387578]; quercetin [PMID 35688186]; ribonucleotide; sunitinib [PMID 31533062]; tamibarotene [PMID 15498508]; trichostatin A [PMID 24935251, 26272509]; urethane [PMID 28818685]; valproic acid [PMID 23179753]; volatile organic compound [PMID 32699268].